# Pafah1b1, platelet-activating factor acetylhydrolase, isoform 1b, subunit 1 (Mus musculus)

Lipid-related gene in the LIPID MAPS Proteome Database (LMP004629). Gene ID 18472. UniProt P63005.

Synonyms: LIS-1; Lis1; MMS10-U; Mdsh; Ms10u; Pafaha
Alternate names: platelet-activating factor acetylhydrolase IB subunit alpha; LIS-1; PAFAH alpha; PAF-AH alpha; PAF-AH 45 kDa subunit; lissencephaly-1 protein; PAF acetylhydrolase 45 kDa subunit; platelet-activating factor acetylhydrolase 1b, regulatory subunit 1; platelet-activating factor acetylhydrolase, isoform 1b, beta1 subunit
Map Location: 11 B3 11 45.76 cM
Function: Positively regulates the activity of the minus-end directed microtubule motor protein dynein. May enhance dynein- mediated microtubule sliding by targeting dynein to the microtubule plus end. Required for several dynein- and microtubule-dependent processes such as the maintenance of Golgi integrity, the peripheral transport of microtubule fragments and the coupling of the nucleus and centrosome. Required during brain development for the proliferation of neuronal precursors and the migration of newly formed neurons from the ventricular/subventricular zone toward the cortical plate. Neuronal migration involves a process called nucleokinesis, whereby migrating cells extend an anterior process into which the nucleus subsequently translocates. During nucleokinesis dynein at the nuclear surface may translocate the nucleus towards the centrosome by exerting force on centrosomal microtubules. Also required for proper activation of Rho GTPases and actin polymerization at the leading edge of locomoting cerebellar neurons and postmigratory hippocampal neurons in response to calcium influx triggered via NMDA receptors. May also play a role in other forms of cell locomotion including the migration of fibroblasts during wound healing. Non-catalytic subunit of an acetylhydrolase complex which inactivates platelet-activating factor (PAF) by removing the acetyl group at the SN-2 position. {ECO:0000255 HAMAP-Rule:MF_03141, ECO:0000269 PubMed:11056530, ECO:0000269 PubMed:11344260, ECO:0000269 PubMed:12796778, ECO:0000269 PubMed:12911752, ECO:0000269 PubMed:14507966, ECO:0000269 PubMed:14578885, ECO:0000269 PubMed:14691133, ECO:0000269 PubMed:15173193, ECO:0000269 PubMed:15473966, ECO:0000269 PubMed:16107726, ECO:0000269 PubMed:16203747, ECO:0000269 PubMed:16369480, ECO:0000269 PubMed:16481446}.
Similarity: Belongs to the WD repeat LIS1/nudF family. {ECO:0000255 HAMAP-Rule:MF_03141}.
Similarity: Contains 1 LisH domain. {ECO:0000255 HAMAP- Rule:MF_03141}.
Similarity: Contains 7 WD repeats. {ECO:0000255 HAMAP- Rule:MF_03141}.
Subcellular Location: Cytoplasm, cytoskeleton. Cytoplasm, cytoskeleton, microtubule organizing center, centrosome. Cytoplasm, cytoskeleton, spindle. Nucleus membrane {ECO:0000255 HAMAP-Rule:MF_03141}. Note=May localize to the nuclear membrane (By similarity). Localizes to the plus end of microtubules and to the centrosome. Redistributes to axons during neuronal development. Also localizes to the microtubules of the manchette in elongating spermatids and to the meiotic spindle in spermatocytes. {ECO:0000250}.
Subunit: Interacts with DISC1, and this interaction is enhanced by NDEL1 (By similarity). Component of cytosolic PAF-AH IB, which is composed of PAFAH1B1 (alpha), PAFAH1B2 (beta) and PAFAH1B3 (gamma) subunits. Trimer formation is not essential for the catalytic activity of the enzyme which is contributed solely by the PAFAH1B2 (beta) and PAFAH1B3 (gamma) subunits. Can self-associate. Interacts with DCX, dynein, dynactin, IQGAP1, KATNB1, NDE1, NDEL1, NUDC, and RSN. Interacts with DAB1 when DAB1 is phosphorylated in response to RELN/reelin signaling. Interacts with ASUN. {ECO:0000250, ECO:0000269 PubMed:11001923, ECO:0000269 PubMed:11056530, ECO:0000269 PubMed:11163258, ECO:0000269 PubMed:11163259, ECO:0000269 PubMed:11163260, ECO:0000269 PubMed:11231056, ECO:0000269 PubMed:11344260, ECO:0000269 PubMed:11940666, ECO:0000269 PubMed:12885786, ECO:0000269 PubMed:14578885, ECO:0000269 PubMed:15173193, ECO:0000269 PubMed:15473966, ECO:0000269 PubMed:15473967, ECO:0000269 PubMed:15572112, ECO:0000269 PubMed:16203747, ECO:0000269 PubMed:16291865, ECO:0000269 PubMed:16369480, ECO:0000269 PubMed:16481446, ECO:0000269 PubMed:23097494}.
Tissue Specificity: Highly expressed in brain, particularly the hippocampus and the olfactory bulb. Also highly expressed in testis, including all seminiferous tubule cell types, all types of spermatogenic and Sertoli cells, and meiotically dividing and elongating spermatids. Expressed at lower levels in heart, kidney, large intestine, liver, lung, ovary, small intestine and spleen. {ECO:0000269 PubMed:11163259, ECO:0000269 PubMed:11163260, ECO:0000269 PubMed:12551946}.
KEGG pathways: Ether lipid metabolism
Reactome pathways: Separation of Sister Chromatids
GO function: microtubule binding (IDA); phosphoprotein binding (IPI); protein homodimerization activity (IPI)
GO process: acrosome assembly (IMP); actin cytoskeleton organization (IMP); adult locomotory behavior (IMP); ameboidal cell migration (IMP); brain morphogenesis (IEA); cell migration (IMP); cerebral cortex development (IMP); cerebral cortex neuron differentiation (IEA); corpus callosum morphogenesis (IEA); establishment of centrosome localization (IEA); establishment of mitotic spindle orientation (IEA); hippocampus development (IMP); layer formation in cerebral cortex (IGI); learning or memory (IMP); lipid catabolic process (IEA); microtubule cytoskeleton organization (IMP); microtubule organizing center organization (IEA); mitotic nuclear division (IEA); negative regulation of JNK cascade (IGI); negative regulation of neuron projection development (IEA); neuroblast proliferation (IMP); neuromuscular process controlling balance (IMP); neuron migration (IMP); nuclear envelope disassembly (IMP); nuclear migration (IEA); osteoclast development (IMP); positive regulation of axon extension (IEA); positive regulation of cytokine-mediated signaling pathway (IMP); positive regulation of mitotic cell cycle (IEA); protein secretion (IMP); regulation of Rho GTPase activity (IMP); retrograde axon cargo transport (IDA); stem cell division (IEA); synaptic transmission (IMP); transmission of nerve impulse (IMP); vesicle transport along microtubule (IGI)
GO component: astral microtubule (IEA); cell cortex (IEA); centrosome (IDA); cytoplasm (IDA); cytosol (IEA); extracellular vesicular exosome (IEA); growth cone (IEA); kinesin complex (IEA); kinetochore (IEA); membrane (IEA); microtubule associated complex (IDA); microtubule cytoskeleton (IDA); motile primary cilium (IDA); neuronal cell body (IEA); nuclear envelope (ISS); perinuclear region of cytoplasm (IDA)
Domains: Dynein_regulator_LIS1; G-protein beta WD-40 repeat; LisH dimerisation motif; LisH dimerisation motif, subgroup; WD40 repeat, conserved site; WD40-repeat-containing domain; WD40/YVTN repeat-like-containing domain; WD40_repeat